P2RX7 (purinergic receptor P2X, ligand-gated ion channel, 7)
Signalling relations curated in SPIKE. Organism: Homo sapiens.

- Interacts with: NCK1 [PMID 17474147]; ABL1 [PMID 17474147]; ACTB (IP) [PMID 16189514]